iEC1364_W: Nucleotides and nucleic acids
Organism: Escherichia coli W
1 reaction.
The model file names no subsystems; reactions are grouped by the subsystem or pathway that their identifiers have in BiGG, VMH, KEGG or MetaCyc, so a group may be only a fragment of its pathway.

reaction | equation | compartment | EC | gene rule | PMID
URIC: Uricase | 2 H2O + O2 + Urate → Allantoin + CO2 + Hydrogen peroxide | cytosol | 1.7.3.3 | - | -